Relations of Homo sapiens DDX47 in Comparative Toxicogenomics Database, through Pathway Commons
Gene-to-gene relations here were derived automatically, often by joining two papers through a shared chemical. They need not mean that one gene acts on the other.

DDX47 has its expression controlled by FGF2 [PMID 37664457].
DDX47 is affected by N(alpha)-methyl-L-tryptophan [PMID 31054353]; aflatoxin B1 [PMID 27153756]; beauvericin [PMID 32407736]; benzo[a]pyrene [PMID 27901495]; bisphenol A [PMID 25181051, 29275510, 31601247, 37567409]; caffeine [PMID 35688186]; copper(II) sulfate [PMID 19549813]; cyclosporin A [PMID 25562108]; cylindrospermopsin [PMID 24921660]; dicrotophos [PMID 28302478]; disodium selenite [PMID 18175754]; enniatin [PMID 32407736]; gallic acid [PMID 34408198]; hydrogen peroxide [PMID 20044591]; ivermectin [PMID 32959892]; menadione [PMID 20044591]; ribonucleotide; sodium arsenite [PMID 34032870]; valproic acid [PMID 25979313, 29154799].